# Mitochondrial Control of Apoptosis
Organism: Homo sapiens
SIGNOR pathway: SIGNOR-MCAPO

Apoptosis is a type of programmed cell death that allows the maintenance of cellular homeostasis. Mitochondrial membrane permeabilization represents a critical step in the regulation of intrinsic apoptosis, process that is mainly regulated by members of the Bcl2 family of proteins that can act as pro- or anti-apoptotic factors.

Causal relations, from stimulus to outcome:
- TNF (Tumor necrosis factor) [extracellular] up-regulates the activity of TNFRSF1A [receptor] by binding.
  Evidence (PMID 23070005; Homo sapiens): For TNFR1, the cytokine TNFα binds to the receptor and triggers its trimerization, which leads to the assembly of the receptor complex and initiation of signaling.
  Evidence (PMID 11502070; Homo sapiens): Binding of tnf to the extracellular domain of tnfrsf1a leads to homotrimerization.
  Evidence (PMID 10634209; Homo sapiens): TNF-induced apoptosis is mediated primarily through the activation of type I receptors
- FASLG (Tumor necrosis factor ligand superfamily member 6) [extracellular] up-regulates the activity of FAS [receptor] by binding.
  Evidence (PMID 14965271; Homo sapiens): Fas (CD95) is activated by its natural ligand FasL
  Evidence (PMID 9228058; Homo sapiens, HEK-293 cell, kidney): The death-inducing receptor fas is activated when cross-linked by the type ii membrane protein faslg (fasl)
- DNA_damage (stimulus) [extracellular] up-regulates the quantity of TP53 [nuclear factor] (indirect).
  Evidence (PMID 19879762; Homo sapiens): In the case of DNA-damage, phosphorylation of both p53 and Mdm2 by the checkpoint kinases ATM, ATR, Chk1 and Chk2 contributes to the dissociation of the Mdm2-p53 complex, leading to enhanced cellular p53 levels that primarily accumulate in the nucleus.
- Survival Factors (stimulus) [extracellular] down-regulates BAD (indirect).
  Evidence (PMID 9346240; Homo sapiens, neuron): Akt Phosphorylation of BAD Couples Survival Signals to the Cell-Intrinsic Death MachineryAkt phosphorylates BAD in vitro and in vivo, and blocks the BAD-induced death of primary neurons in a site-specific manner.
- ER stress (stimulus) [extracellular] up-regulates BBC3 (indirect).
  Evidence (PMID 22492984; Homo sapiens): Exposure to stress results in the induction of bh3-only proteins, which neutralise the pro-survival proteins
- BCL2L11 (Bcl-2-like protein 11) down-regulates BCL2L1 by binding.
  Evidence (PMID 15694340; Homo sapiens): Bim can induce apoptosis by interacting with anti-apoptotic members of the bcl2 family, including bcl2, bcl-xl and mcl-1.Bim binds bcl-2, bcl2l1, bcl2l2, mcl1 and a1 tightly.
- BCL2L11 down-regulates the activity of BCL2 by binding.
  Evidence (PMID 15694340; Homo sapiens, HEK-293 cell): Apoptosis is initiated when Bcl-2 and its prosurvival relatives are engaged by proapoptotic BH3-only proteins via interaction of its BH3 domain with a groove on the Bcl-2-like proteins. These interactions have been considered promiscuous, but our analysis of the affinity of eight BH3 peptides for five Bcl-2-like proteins has revealed that the interactions vary over 10,000-fold in affinity, and accordingly, only certain protein pairs associate inside cells. Bim and Puma potently engaged all the prosurvival proteins comparably. Bad, however, bound tightly to Bcl-2, Bcl-xL, and Bcl-w but only weakly to A1 and not to Mcl-1.
  Evidence (PMID 18498746; Homo sapiens, HEK-293 cell): We show that mutation of the phosphorylation site Thr-112 causes decreased binding of Bim to the antiapoptotic protein Bcl2 and can increase cell survival.
- BCL2L11 down-regulates BCL2 by binding.
  Evidence (PMID 15694340; Homo sapiens): Bim can induce apoptosis by interacting with anti-apoptotic members of the bcl2 family, including bcl2, bcl-xl and mcl-1.. Bim binds prosurvival proteins comparably. The members that promote cell survival, including mammalian bcl-2, bcl-xl,bcl-w, mcl-1, and a1
- BCL2L11 down-regulates the activity of BCL2L1 by binding.
  Evidence (PMID 18498746; Homo sapiens, HEK-293 cell): Bim can induce apoptosis by interacting with anti-apoptotic members of the bcl2 family, including bcl2, bcl-xl and mcl-1.Bim binds bcl-2, bcl2l1, bcl2l2, mcl1 and a1 tightly.
- TNFRSF1A (Tumor necrosis factor receptor superfamily member 1A) [receptor] up-regulates the activity of TRADD by binding.
  Evidence (PMID 11502070; Homo sapiens): The death domain of tnfrsf1a provides a novel molecular interface that interacts specifically with the death domain of tradd.
  Evidence (PMID 7758105; Homo sapiens, HEK-293 cell): We have identified a novel 34 kda protein, designated tradd, that specifically interacts with an intracellular domain of tnfr1 tradd interacts with the death domain of tnfrsf1a to initiate distinct signaling cascades for two of the most important biological activities of tnf, nf-kb activation and programmed cell death tradd, a novel protein that specifically interacts with the death domain of tnfr1 and activates signaling pathways for both of these activities when overexpressed.
- FAS (Tumor necrosis factor receptor superfamily member 6) [receptor] up-regulates the activity of FADD by binding.
  Evidence (PMID 21959933; Homo sapiens): Aggregation-induced conformational changes in fas lead to the formation of the death-inducing signalling complex (disc) which involves recruitment of the adaptor protein fadd/mort1 through a homotypic interaction of death domains, present in both the intracellular region of fas and the c-terminus of fadd.
- BCL2L1 (Bcl-2-like protein 1) down-regulates the activity of APAF1 by binding.
  Evidence (PMID 9539746; Homo sapiens): These experiments demonstrate that bcl-xl associates with caspase-9 and apaf-1, and show that bcl-xl inhibits the maturation of caspase-9 mediated by apaf-1.
- BAD (Bcl2-associated agonist of cell death) down-regulates the activity of BCL2 by relocalization.
  Evidence (PMID 15694340; Homo sapiens, HEK-293 cell): Apoptosis is initiated when Bcl-2 and its prosurvival relatives are engaged by proapoptotic BH3-only proteins via interaction of its BH3 domain with a groove on the Bcl-2-like proteins. These interactions have been considered promiscuous, but our analysis of the affinity of eight BH3 peptides for five Bcl-2-like proteins has revealed that the interactions vary over 10,000-fold in affinity, and accordingly, only certain protein pairs associate inside cells. Bim and Puma potently engaged all the prosurvival proteins comparably. Bad, however, bound tightly to Bcl-2, Bcl-xL, and Bcl-w but only weakly to A1 and not to Mcl-1.
- BAD down-regulates the activity of BCL2L1 by binding.
  Evidence (PMID 15694340; Homo sapiens, HEK-293 cell): Bad, however, bound tightly to bcl-2, bcl2l1, and bcl2l2
  Evidence (PMID 7834748): Bad binds more strongly to Bcl-x, than Bcl-2 in mammalian cells, and it reversed the death repressor activity of Bcl-x,, but not that of Bcl-2. When Bad dimerized with Bcl-x,, Bax was displaced and apoptosis was restored.
- BBC3 (Bcl-2-binding component 3, isoforms 1/2) down-regulates the activity of BCL2L1 by binding.
  Evidence (PMID 15694340; Homo sapiens, HEK-293 cell): Only bimbh3 and bbc3 had comparable strong affinities for all the prosurvival proteins. The members that promote cell survival, including mammalian bcl-2, bcl-xl,bcl-w, mcl-1, and a1.Puma promotes bax translocation by both by directly interacting with bax and by competitive binding to bcl-x(l) in uv-induced apoptosis.
- BBC3 down-regulates the activity of BCL2 by binding.
  Evidence (PMID 15694340; Homo sapiens, HEK-293 cell): Only bimbh3 and bbc3 had comparable strong affinitiesfor all the prosurvival proteins. The members that promote cell survival, including mammalian bcl-2, bcl-xl,bcl-w, mcl-1, and a1.
  Evidence (PMID 11463392; Homo sapiens, U2-OS cell): Puma localizes to the mitochondria, interacts with bcl-2, and function to induce cytochrome c release
- TP53 (Cellular tumor antigen p53) [nuclear factor] increases the expression of NOXA1 by transcriptional regulation.
  Evidence (PMID 19879762; Homo sapiens): As a transcription factor, p53 induces several pro-apoptotic Bcl-2 members including Bax, Puma, Noxa and Bid, and represses the transcription of certain anti-apoptotic genes, including those encoding Bcl-2, Bcl-xL and survivin 3_and_5.
- TP53 [nuclear factor] up-regulates Apoptosis (phenotype) (indirect).
  Evidence (PMID 24212651; Homo sapiens): P53 is a nuclear transcription factor with a pro-apoptotic function
- APAF1 (Apoptotic protease-activating factor 1) up-regulates the activity of CASP9 by binding.
  Evidence (PMID 9390557; Homo sapiens, HeLa cell): Caspase-9 and Apaf-1 bind to each other via their respective NH2-terminal CED-3 homologous domains in the presence of cytochrome c and dATP, an event that leads to caspase-9 activation.
  Evidence (PMID 15829969; Homo sapiens): During apoptosis, Apaf-1 binds to cytochrome c and in the presence of ATP/dATP forms an apoptosome, leading to the recruitment and activation of the initiator caspase, caspase-9 .
- APAF1 up-regulates CASP9 by binding.
  Evidence (PMID 9390557; Homo sapiens): During apoptosis, apaf-1 binds to cytochrome c and in the presence of atp/datp forms an apoptosome, leading to the recruitment and activation of the initiator caspase, caspase-9 .in particular, caspase-9 is recruited and activated by apaf-1 .casp9 and apaf-1 bind to each other via their respective nh2-terminal ced-3 homologous domains in the presence of cycs and datp, an event that leads to casp9 activation.
- FADD (FAS-associated death domain protein) up-regulates the activity of RIPK1 by binding.
  Evidence (PMID 22890322; Homo sapiens): Rip1 is required for the formation of a rip1/fadd/caspase-8 complex that drives caspase-8 activation, cleavage of bid into tbid, mitochondrial outer membrane permeabilization, full activation of caspase-3 and caspase-dependent apoptosis. Tweak induces assembly of a death-signaling complex containing rip1, fadd, and caspase-8
  Evidence (PMID 21525013; Homo sapiens): Rip1 is required for the formation of a rip1/fadd/caspase-8 complex that drives caspase-8 activation, cleavage of bid into tbid, mitochondrial outer membrane permeabilization, full activation of caspase-3 and caspase-dependent apoptosis. Tweak induces assembly of a death-signaling complex containing rip1, fadd, and caspase-8
- FADD up-regulates the activity of CASP8 by binding.
  Evidence (PMID 11717445; Homo sapiens): Fadd recruits caspase-8 through homotypic interactions of death-effector domains (deds), leading to caspase-8 activation and apoptosis. In turn, fadd recruits the zymogen form of the apoptosis-initiating protease caspase-8, through homophilic interaction of death effector domains.
- TRADD (Tumor necrosis factor receptor type 1-associated DEATH domain protein) up-regulates the activity of FADD by binding.
  Evidence (PMID 8565075; Homo sapiens, HEK-293 cell): The strong interaction between tradd and fadd occurs via their death domains.
  Evidence (PMID 18545270; Homo sapiens): Tradd recruits fadd
- TRADD up-regulates the activity of RIPK1 by binding.
  Evidence (PMID 8612133; Homo sapiens): We show that tradd interacts strongly with rip;rip is a serinethreonine kinase that is recruited by tradd to tnfr1 in a tnf-dependent process.
- NOXA1 (NADPH oxidase activator 1) down-regulates the activity of BCL2.
  Evidence (PMID 19879762; Homo sapiens): BH3-only proteins containing only a single BH domain and including Puma, Noxa, Bid and Bad as well as other factors are particularly important for such neutralisation, binding and regulating the anti-apoptotic Bcl-2 proteins to promote apoptosis
- CASP9 (Caspase-9) up-regulates the activity of CASP3 by cleavage.
  Evidence (PMID 9390557; Homo sapiens, HeLa cell): Activated caspase-9 in turn cleaves and activates caspase-3. Mutation of the active site of caspase-9 attenuated the activation of caspase-3 and cellular apoptotic response in vivo, indicating that caspase-9 is the most upstream member of the apoptotic protease cascade.
  Evidence (PMID 15657060; Homo sapiens): Following autoprocessing in the apoptosome, caspase-9 cleaves and activates caspase-3.
- RIPK1 (Receptor-interacting serine/threonine-protein kinase 1) up-regulates the activity of CASP8 by binding.
  Evidence (PMID 21525013; Homo sapiens): Degradation of ciaps triggers the release of receptor interacting protein kinase (ripk1) from tnf receptor i (tnfr1) to form a caspase-8 activating complex
  Evidence (PMID 12887920; Homo sapiens): Tradd and rip1 associate with fadd and caspase-8, forming a cytoplasmic complex
- CASP8 (Caspase-8) up-regulates the activity of CASP9 (indirect).
  Evidence (PMID 10988287; in vitro): One indirect means through which caspase-8 might regulate caspase-9 activation is through a bcl-2-regulated pathway.
- CASP8 up-regulates the activity of CASP3 by cleavage.
  Evidence (PMID 16964285; Homo sapiens, HEK-293 cell): Casp8 induces apoptosis by directly activating casp3.
- CASP8 up-regulates the activity of BID by cleavage at Asp60 (GYDELQTdGNRSSHS).
  Evidence (PMID 9727492; Homo sapiens, MCF-7 cell): Caspase-8 cleaves bid at aspartic acid residue 60 (asp60) cleavage of bid by casp8 releases its potent proapoptotic activity
- CASP3 (Caspase-3) up-regulates the activity of BAD by cleavage.
  Evidence (PMID 15231831; Homo sapiens, neuron): Casp3 cleaves bad at asp-61. In addition, caspases convert bad(l) into a pro-death fragment that resembles the short splice variant.
- CASP3 up-regulates the activity of CASP9 by cleavage at Asp330 (LRTFDQLdAISSLPT).
  Evidence (PMID 15657060; Homo sapiens, U-937 cell): In turn, casp3 directs feedback cleavage of casp9 at asp-330 to generate p37 and p10 subunits.
  Evidence (PMID 14585074; Homo sapiens): Active caspase-3 itself is able to process its upstream , caspase-8 and caspase-9, establishing a self-amplifying loop of caspase activation
- CASP3 down-regulates the activity of PARP1 [nuclear factor] by cleavage.
  Evidence (PMID 11907276; Mus musculus, L-929 cell): Caspase-3 cleaves parp-1. During cd95-mediated apoptosis proteolytic inactivation of parp-1 by caspases prevents atp depletion and thereby ensures the execution of the apoptotic process
- BID (BH3-interacting domain death agonist) down-regulates the activity of BCL2L1 by binding.
  Evidence (PMID 22464442; Homo sapiens, MCF-7 cell): Overexpression of antiapoptotic proteins including Bcl-XL and/or Bcl-2 contributes to tumor initiation, progression, and resistance to therapy by direct interactions with proapoptotic BH3 proteins. Release of BH3 proteins from antiapoptotic proteins kills some cancer cells and sensitizes others to chemotherapy. Binding of Bcl-XL and Bcl-2 to the BH3 proteins Bad, Bid, and the three major isoforms of Bim was measured for fluorescent protein fusions in live cells using fluorescence lifetime imaging microscopy and fluorescence resonance energy transfer.
- BID up-regulates BAX by binding.
  Evidence (PMID 10629050; Homo sapiens): Bid, a bh3-domain-only protein which interacts with bax, was able to trigger a conformational change in bax.
- BAX (Apoptosis regulator BAX) down-regulates the activity of BCL2 by binding.
  Evidence (PMID 8358790): Bax shows extensive amino acid homology with Bcl-2 and forms homodimers and heterodimers with Bcl-2 in vivo. When Bax predominates, programed cell death is accelerated, and the death repressor activity of Bcl-2 is countered.
- BAX up-regulates CYCS by relocalization.
  Evidence (PMID 10629050; Homo sapiens; Translocation from Mitochondria to Cytosol): The integration of bax oligomers in the outer mitochondrial membrane is followed by cytochrome crelease
- PARP1 (Poly [ADP-ribose] polymerase 1) [nuclear factor] down-regulates Apoptosis (phenotype) (indirect).
  Evidence (PMID 11907276; Mus musculus): Caspase-3 cleaves parp-1. During cd95-mediated apoptosis proteolytic inactivation of parp-1 by caspases prevents atp depletion and thereby ensures the execution of the apoptotic process
- CYCS (Cytochrome c) up-regulates the activity of APAF1 by binding.
  Evidence (PMID 15829969; Homo sapiens): During apoptosis, Apaf-1 binds to cytochrome c and in the presence of ATP/dATP forms an apoptosome, leading to the recruitment and activation of the initiator caspase, caspase-9.
  Evidence (PMID 15907471; Homo sapiens): Cytochrome c (Cyt c) is then released from the intermembrane space of the mitochondrion into the cytosol, where it binds to apoptotic protease-activating factor 1 (Apaf-1) in the presence of ATP/dATP to form the apoptosome.
  Evidence (PMID 16977332; Homo sapiens): Apaf-1 exists in an inactive conformation in cells and is activated through binding to cytochrome c and dATP.
  Evidence (PMID 9267021; Homo sapiens; Cytochrome C released from mitochondria): Once released from mitochondria, cytochrome c binds to Apaf-1, which may trigger the activation of caspase-3 in the presence of dATP.

Genes: APAF1, BAD, BAX, BBC3, BCL2, BCL2L1, BCL2L11, BID, CASP3, CASP8, CASP9, CYCS, FADD, FAS, FASLG, NOXA1, PARP1, RIPK1, TNF, TNFRSF1A, TP53, TRADD